Lipoprotein biosynthesis (diacylglyceryl transfer) in Lactobacillus gasseri (strain ATCC 33323 / DSM 20243 / BCRC 14619 / CIP 102991 / JCM 1131 / KCTC 3163 / NCIMB 11718 / NCTC 13722 / AM63)

Class: Protein modification

Member: Phosphatidylglycerol--prolipoprotein diacylglyceryl transferase, gene lgt (LGAS_1327), UniProt Q042D3, EC 2.5.1.145
  L-cysteinyl-[prolipoprotein] + a 1,2-diacyl-sn-glycero-3-phospho-(1'-sn-glycerol) = an S-1,2-diacyl-sn-glyceryl-L-cysteinyl-[prolipoprotein] + sn-glycerol 1-phosphate + H(+) [RHEA:56712]
  Location: Cell membrane; Multi-pass membrane protein
  Evidence for the pathway: by sequence model
